Organism: Saccharomyces cerevisiae
Source: iPTMnet
Note: the organism is that of the substrates

Substrates (phosphorylation sites) (3):
- RAD6 (E2 ubiquitin-conjugating protein RAD6): S120 (UniProt); PMID 16307922
- SPT5 (transcription elongation factor SPT5): S1000 (PhosphoGRID); S1009 (PhosphoGRID); S1015 (PhosphoGRID); S1032 (PhosphoGRID); S1043 (PhosphoGRID); S1052 (PhosphoGRID); S1058 (PhosphoGRID); S931 (PhosphoGRID); S937 (PhosphoGRID); S948 (PhosphoGRID); S958 (PhosphoGRID); S969 (PhosphoGRID); S975 (PhosphoGRID); S981 (PhosphoGRID); S987 (PhosphoGRID); PMID 19581288, 19779198, 19684113
- RPO21 (DNA-directed RNA polymerase II core subunit RPO21): S1546 (PhosphoGRID); S1553 (PhosphoGRID); S1560 (PhosphoGRID); S1567 (PhosphoGRID); S1574 (PhosphoGRID); S1581 (PhosphoGRID); S1588 (PhosphoGRID); S1595 (PhosphoGRID); S1602 (PhosphoGRID); S1609 (PhosphoGRID); S1616 (PhosphoGRID); S1623 (PhosphoGRID); S1630 (PhosphoGRID); S1637 (PhosphoGRID); S1644 (PhosphoGRID); S1651 (PhosphoGRID); S1658 (PhosphoGRID); S1665 (PhosphoGRID); S1672 (PhosphoGRID); S1679 (PhosphoGRID); S1686 (PhosphoGRID); S1693 (PhosphoGRID); S1700 (PhosphoGRID); S1707 (PhosphoGRID); S1714 (PhosphoGRID); PMID 10594013, 11018013, 11390638, 12972617, 20818391, 9237170

Enzyme: SGV1
